Pathway figure: Signaling pathway in which miR-93 attenuates LPS-induced acute lung injury
Paper: MicroRNA-93 contributes to the suppression of lung inflammatory responses in LPS-induced acute lung injury in mice via the TLR4/MyD88/NF-κB signaling pathway. Hu Gao, et al. Int J Mol Med. 2020 Aug;46(2):561-570. PMC7307825, F6
Automatic matches of the figure's words to Homo sapiens gene names (unchecked): TLR4, NFKB1, NFKB2, REL, RELA, RELB, CASP14

Caption: Schematic diagram of the signaling pathway in which miR-93 attenuates LPS-induced acute lung injury. AgomiR-93 injection attenuated LPS-induced inflammation in a model of ALI by blocking the activation of the TLR4/MyD88/NF-κB signaling pathway. LPS, lipopolysaccharide; ALI, acute lung injury; TLR4, Toll-like receptor 4; MyD88, myeloid differentiation primary response 88.
